Reactions and enzymes of one metabolic pathway
1. putrescine + dioxygen + NADPH = N-hydroxyputrescine + H2O + NADP+
   enzyme:  (EC 1.14.13.M63)
   note: natural substrates
   ids: MetaCyc RXN-11006
2. H+ + N-hydroxy-N-succinyl-putrescine + NADPH + dioxygen = 3-[4-amino-3-hydroxybutyl]-hydroxy-carbamoyl-propanoate + NADP+ + H2O
   enzyme: no enzyme assigned
   note: natural substrates
   ids: MetaCyc RXN-11010
3. N-hydroxyputrescine + succinyl-CoA = N-hydroxy-N-succinyl-putrescine + coenzyme A
   enzyme:  (EC 2.3.1)
   note: natural substrates
   ids: MetaCyc RXN-11007
4. 3-[4-amino-3-hydroxybutyl]-hydroxy-carbamoyl-propanoate + ATP = H+ + pre-alcaligin + AMP + diphosphate
   enzyme:  (EC 6.3.2)
   note: natural substrates
   ids: MetaCyc RXN-11011
5. pre-alcaligin + ATP = H+ + alcaligin + AMP + diphosphate
   enzyme: no enzyme assigned
   note: natural substrates
   ids: MetaCyc RXN-11012
Gene names in square brackets are Swiss-Prot proteins with that EC number.

Pathway: alcaligin biosynthesis (MetaCyc pathway; reactions matched in BKMS-react)